# ATF5
Type: protein
Organism: Homo sapiens
Identifier: Q9Y2D1
Protein name: Cyclic AMP-dependent transcription factor ATF-5

Curated causal relations that act on it:
TOM40 complex (complex: TOMM70, TOMM40, TOMM20, TOMM5, TOMM6, TOMM22, TOMM7) down-regulates the activity of ATF5 by relocalization.
  Evidence (PMID 31387448): Central to the mtUPR is the transcription factor ATF5. When stress causes protein import and/or electron transport chain dysfunction ATF5 accumulates in the nucleus to transcribe mitochondrial chaperones and protease genes  Under normal conditions, ATF5 is imported into and sequestered within mitochondria.